# (Gal)2 (Glc)1 (GlcNAc)2 (Cer)1
KEGG glycan G00174

Properties
Mass: 892.8 (Cer)
Composition: (Gal)2 (Glc)1 (GlcNAc)2 (Cer)1

Classification
Lipids > SP  Sphingolipids > SP05 Neutral glycosphingolipids > SP0505 Galbeta1-4GlcNAcbeta1-3Galbeta1-4Glc- (Neolacto series)

Comment
Same as: C04939

Cross-references
GlyTouCan: G77235BQ
JCGGDB: JCGG-STR007935
